MexS (mexS, PA2491)

Organism: Pseudomonas aeruginosa PAO1
Location: Cytoplasmic
General function: oxidation-reduction process, negative regulation of secondary metabolite biosynthetic process, negative regulation of protein secretion, negative regulation of transmembrane transport
Specific function: zinc ion binding, oxidoreductase activity